AMP biosynthesis via de novo pathway in Streptococcus sanguinis (strain SK36)

Class: Purine metabolism

Sub-pathway: AMP from IMP
Step 1 of 2: Adenylosuccinate synthetase, gene purA (SSA_2185), UniProt A3CQU5, EC 6.3.4.4
  IMP + L-aspartate + GTP = N(6)-(1,2-dicarboxyethyl)-AMP + GDP + phosphate + 2 H(+) [RHEA:15753]
  Cofactors: Mg(2+)
  Location: Cytoplasm
  Evidence for the pathway: by sequence model
